Homomethionine biosynthesis

Organism: Oryza sativa
Source: Plant Reactome R-OSA-1119524; GO: L-homomethionine biosynthetic process (GO:0033322)

Part of: Amino acid biosynthesis

Homomethionine is a non-protein amino acid. Homomethionine is synthesized from methionine via chain elongation. Transamination of methionine first forms a 2-oxo acid. The 2-oxo acid is then extended by one methyl group by a condensation reaction, an isomerization reaction, and a oxidative decarboxylation reaction. The newly formed 2-oxo acid can be transaminated to homomethionine or undergo further cycles of condensation, isomerization and oxidative decarboxylation to form di, tri, tetra, penta, and hexahomomethionines. Mono, di, tri, tetra, penta, and hexahomomethionines are precursors for aliphatic glucosinolates biosynthesis in Arabidopsis.
The cytosolic recycled methionine (pwy-5041), not the plastid-located de novo synthesized
methionine, is believed to be the substrate for methionine chain elongation and glucosinolate biosynthesis (PMID 17056707).
First, the first enzyme in the chain elongation pathway, methionine-oxo-acid transaminase (AT-BCAT4), is
cytosolic. Second, the gene expressions of AT-BCAT4 and the two cytosolic methionine synthase, involved
in the SAM cycle, are strongly co-regulated.
Data source: RiceCyc
PMID: 17056707, 12049923, 11706188

Steps in order:

1. L-methionine+a 2-oxo acid->2-oxo-4-methylthiobutanoate+a standard alpha amino acid
L-methionine is converted to 2-oxo-4-methylthiobutanoate by enzymatic activity of an unknown gene product.
Reaction: L-Met + 2-oxo monocarboxylic acid => 2-oxo-4-methylthiobutanoate + L-alpha-amino acid
Compartment: cytosol
Where:
  L-Met = L-methionine zwitterion
  2-oxo-4-methylthiobutanoate = 4-methylthio-2-oxobutanoic acid
Leads to: step 2

2. 2-oxo-4-methylthiobutanoate+acetyl-CoA+H2O->2-(2'-methylthio)ethylmalic-acid+coenzyme A
2-oxo-4-methylthiobutanoate is converted to 2-(2'-methylthio)ethylmalic-acid by enzymatic activity of an unknown gene product.
Reaction: 2-oxo-4-methylthiobutanoate + H2O + Ac-CoA => 2-(2'-methylthio)ethylmalic-acid + CoA-SH
Compartment: cytosol
Where:
  Ac-CoA = acetyl-CoA(4-)
  CoA-SH = coenzyme A(4-)
Leads to: step 3

3. 2-(2'-methylthio)ethylmalic-acid->3-(2'-methylthio)ethylmalic-acid
2-(2'-methylthio)ethylmalic-acid is converted to 3-(2'-methylthio)ethylmalic-acid by enzymatic activity of an unknown gene product.
Reaction: 2-(2'-methylthio)ethylmalic-acid => 3-(2'-methylthio)ethylmalic-acid
Compartment: cytosol
Leads to: step 4

4. 3-(2'-methylthio)ethylmalic-acid->2-oxo-5-methylthiopentanoic-acid+CO2
3-(2'-methylthio)ethylmalic-acid is converted to 2-oxo-5-methylthiopentanoic-acid by enzymatic activity of an unknown gene product.
Reaction: 3-(2'-methylthio)ethylmalic-acid => 2-oxo-5-methylthiopentanoic acid + CO2
Compartment: cytosol
Leads to: step 5

5. 2-oxo-5-methylthiopentanoic-acid+a standard alpha amino acid->homomethionine+a 2-oxo acid
2-oxo-5-methylthiopentanoic-acid is converted to homomethionine by enzymatic activity of an unknown gene product.
Reaction: 2-oxo-5-methylthiopentanoic acid + L-alpha-amino acid => homomethionine + 2-oxo monocarboxylic acid
Compartment: cytosol